Organism: Orientia tsutsugamushi (strain Boryong) (Rickettsia tsutsugamushi)

Sub-pathway: AMP from ADP
Step 1 of 1: Adenylate kinase, gene adk (OTBS_0356), UniProt A5CCJ2, EC 2.7.4.3
  AMP + ATP = 2 ADP [RHEA:12973]
  Location: Cytoplasm
  Function: Catalyzes the reversible transfer of the terminal phosphate group between ATP and AMP. Plays an important role in cellular energy homeostasis and in adenine nucleotide metabolism.
  Evidence for the pathway: by sequence model

Pathway: AMP biosynthesis via salvage pathway (purine metabolism) in Orientia tsutsugamushi (strain Boryong) (Rickettsia tsutsugamushi).
